VEGFR1 specific signals

Organism: Homo sapiens
Source: NCI-Nature Pathway Interaction Database vegfr1_pathway

Outcomes:
- endothelial cell proliferation: activators (+): PKC alpha (PRKCA) {active}
- endothelial cell proliferation: activators (+): Akt1 {active}
- endothelial cell proliferation: activators (+): PKC beta2 (PRKCB) {active}
- ubiquitin-dependent protein catabolic process: activators (+): VEGFR1 homodimer/VEGFA homodimer/CBL/CD2AP {active}
- platelet activating factor biosynthetic process: activators (+): Erk1-2-active (MAPK3) {active}

Steps (the source gives no order; links and order are inferred where one step's product is used by another):

Step 1. Complex assembly
Equation: VEGFR1 homodimer [plasma membrane] + PLGF homodimer → VEGFR1 homodimer/PLGF homodimer {active} [plasma membrane]
Where:
  VEGFR1 homodimer = complex of 2 VEGFR1 (FLT1)
  PLGF homodimer = complex of 2 PLGF (PGF)
  VEGFR1 homodimer/PLGF homodimer {active} = complex of 2 PLGF (PGF), 2 VEGFR1 (FLT1) {O4'-phospho-L-tyrosine at 1053, O4'-phospho-L-tyrosine at 1169, O4'-phospho-L-tyrosine at 1242, O4'-phospho-L-tyrosine at 1309, O4'-phospho-L-tyrosine at 1327, O4'-phospho-L-tyrosine at 1333}
PMID: 12796773
Next: step 2, step 7

Step 2. Transport with reaction
Equation: PI3K {form 2} [cytoplasm] → PI3K {active, form 1} [plasma membrane]
Catalysed by: VEGFR1 homodimer/PLGF homodimer {active} [plasma membrane]
Where:
  PI3K {form 2} = complex of P110-alpha (PIK3CA), PIK3R1
  PI3K {active, form 1} = complex of P110-alpha (PIK3CA), PIK3R1
PMID: 9600074, 14633857
Next: step 3

Step 3.
Equation: PI-4-5-P2 → PI-3-4-5-P3
Location: plasma membrane
Catalysed by: PI3K {active, form 1}
Next: step 6, step 5, step 4

Step 4. Transport
Equation: PI3K/GAB1 {active} [cytoplasm] → PI3K/GAB1 {active} [plasma membrane]
Catalysed by: PI-3-4-5-P3 [plasma membrane]
Where:
  PI3K/GAB1 {active} = complex of P110-alpha (PIK3CA), PIK3R1/GAB1
PMID: 16787925
Next: step 5

Step 5. Transport with reaction
Equation: Akt1 {active} [cytoplasm] → Akt1 {active, O-phospho-L-threonine at 308, O-phospho-L-serine at 473, O4'-phospho-L-tyrosine at 474} [plasma membrane]
Catalysed by: PI-3-4-5-P3 [plasma membrane] | PDK1 (PDPK1) {active} | PI3K/GAB1 {active} [plasma membrane]
PMID: 16787925

Step 6. Transport with reaction
Equation: PDK1 (PDPK1) [cytoplasm] → PDK1 (PDPK1) {active} [plasma membrane]
Catalysed by: PI-3-4-5-P3 [plasma membrane]

Step 7.
Equation: PLCgamma1 (PLCG1) → PLCgamma1 (PLCG1) {active}
Location: cytoplasm
Catalysed by: VEGFR1 homodimer/PLGF homodimer {active} [plasma membrane]
PMID: 9299537

Step 8.
Equation: PI-4-5-P2 [plasma membrane] → IP3 + DAG
Catalysed by: PLCgamma1 (PLCG1) {active, O4'-phospho-L-tyrosine at 775} [cytoplasm]
PMID: 12598525, 11312102, 9398617
Next: step 9, step 10

Step 9. Complex assembly
Equation: Ca2+ [cytoplasm] + CaM → CaM/Ca2+
Catalysed by: DAG
Where:
  CaM/Ca2+ = complex of Ca2+, CaM
Next: step 19

Step 10. Transport
Equation: Ca2+ → Ca2+ [cytoplasm]
Catalysed by: IP3
PMID: 12598525, 9398617

Step 11.
Equation: PKC alpha (PRKCA) → PKC alpha (PRKCA) {active}
Catalysed by: Ca2+ [cytoplasm]
PMID: 12598525, 11704645, 9398617
Next: step 12, endothelial cell proliferation

Step 12.
Equation: Erk1-2 → Erk1-2-active (MAPK3) {active}
Catalysed by: PKC alpha (PRKCA) {active}
Where:
  Erk1-2 = any of Erk1 (MAPK3), Erk2 (MAPK1)
  Erk1-2-active (MAPK3) {active} = any of Erk1 (MAPK3) {active, O-phospho-L-threonine at 201, O4'-phospho-L-tyrosine at 203}, Erk2 (MAPK1) {active, O-phospho-L-threonine at 182, O4'-phospho-L-tyrosine at 184}
PMID: 12598525, 11704645
Next: platelet activating factor biosynthetic process

Step 13. Complex assembly
Equation: VEGFA homodimer + VEGFR1 homodimer [plasma membrane] → VEGFR1 homodimer/VEGFA homodimer {active} [plasma membrane]
Where:
  VEGFA homodimer = complex of 2 VEGFA
  VEGFR1 homodimer/VEGFA homodimer {active} = complex of 2 VEGFA, 2 VEGFR1 (FLT1) {O4'-phospho-L-tyrosine at 1053, O4'-phospho-L-tyrosine at 1169, O4'-phospho-L-tyrosine at 1213, O4'-phospho-L-tyrosine at 1242, O4'-phospho-L-tyrosine at 1327, O4'-phospho-L-tyrosine at 1333}
PMID: 8621427
Next: step 15, step 16, step 14, step 17

Step 14. Complex assembly
Equation: Cbl [cytoplasm] + CD2AP + VEGFR1 homodimer/VEGFA homodimer {active} [plasma membrane] → VEGFR1 homodimer/VEGFA homodimer/CBL/CD2AP {active} [plasma membrane]
Where:
  VEGFR1 homodimer/VEGFA homodimer/CBL/CD2AP {active} = complex of Cbl {active, O4'-phospho-L-tyrosine}, 2 VEGFR1 (FLT1) {ubiquitinylated lysine, O4'-phospho-L-tyrosine at 1053, O4'-phospho-L-tyrosine at 1169, O4'-phospho-L-tyrosine at 1213, O4'-phospho-L-tyrosine at 1242, O4'-phospho-L-tyrosine at 1327, O4'-phospho-L-tyrosine at 1333}, 2 VEGFA, CD2AP
PMID: 12649282, 15001553
Next: ubiquitin-dependent protein catabolic process

Step 15. Complex assembly
Equation: NCK1 [cytoplasm] + VEGFR1 homodimer/VEGFA homodimer {active} [plasma membrane] → VEGFR1 homodimer/VEGFA homodimer/NCK1 {active} [plasma membrane]
Where:
  VEGFR1 homodimer/VEGFA homodimer/NCK1 {active} = complex of 2 VEGFA, 2 VEGFR1 (FLT1) {O4'-phospho-L-tyrosine at 1053, O4'-phospho-L-tyrosine at 1169, O4'-phospho-L-tyrosine at 1213, O4'-phospho-L-tyrosine at 1242, O4'-phospho-L-tyrosine at 1327, O4'-phospho-L-tyrosine at 1333}, NCK1
PMID: 9722576, 9600074

Step 16. Complex assembly
Inputs: Sck (SHC2) + VEGFR1 homodimer/VEGFA homodimer {active} [plasma membrane]
PMID: 9790910, 16633338, 12214271, 10749680

Step 17. Complex assembly
Equation: SHP2 (PTPN11) [cytoplasm] + VEGFR1 homodimer/VEGFA homodimer {active} [plasma membrane] → VEGFR1 homodimer/VEGFA homodimer/SHP2 {active} [plasma membrane]
Where:
  VEGFR1 homodimer/VEGFA homodimer/SHP2 {active} = complex of 2 VEGFA, 2 VEGFR1 (FLT1) {O4'-phospho-L-tyrosine at 1053, O4'-phospho-L-tyrosine at 1169, O4'-phospho-L-tyrosine at 1213, O4'-phospho-L-tyrosine at 1242, O4'-phospho-L-tyrosine at 1327, O4'-phospho-L-tyrosine at 1333}, SHP2 (PTPN11)
PMID: 9722576, 9600074

Step 18. Complex assembly
Equation: HSP90 (HSP90AA1) [cytoplasm] + eNOS/Caveolin-1 [plasma membrane] → eNOS/Hsp90 {form 3} [plasma membrane]
Where:
  eNOS/Caveolin-1 = complex of Caveolin-1 (CAV1), eNOS (NOS3)
  eNOS/Hsp90 {form 3} = complex of HSP90 (HSP90AA1), eNOS (NOS3) {active, O-phospho-L-serine at 1177}
PMID: 11425855
Next: step 19

Step 19. Complex assembly
Equation: eNOS/Hsp90 {form 3} [plasma membrane] → eNOS (NOS3) {active, O-phospho-L-serine at 633, O-phospho-L-serine at 1177} [cytoplasm]
Catalysed by: Akt1 {active} [cytoplasm] | CaM/Ca2+ | PKA C-alpha (PRKACA)
PMID: 10908731, 10376602, 12171920, 11978735, 10376603, 16839566
Next: step 20

Step 20.
Equation: O2 + L-arginine [cytoplasm] + NADPH → NO + L-citrulline + NADP
Catalysed by: eNOS (NOS3) {active, O-phospho-L-serine at 633, O-phospho-L-serine at 1177} [cytoplasm]
PMID: 10908731, 10376602, 12171920, 11978735, 10376603

Step 21. Complex assembly
Equation: VEGFR1 homodimer [plasma membrane] + NRP2 → VEGFR1 homodimer/NRP2 [plasma membrane]
Where:
  VEGFR1 homodimer/NRP2 = complex of NRP2, 2 VEGFR1 (FLT1)
PMID: 11986311
Next: step 22

Step 22. Complex assembly
Equation: VEGFA121 + VEGFR1 homodimer/NRP2 [plasma membrane] → VEGFR1 homodimer/NRP2/VEGFR121 [plasma membrane]
Where:
  VEGFR1 homodimer/NRP2/VEGFR121 = complex of VEGFR121 (VEGFA), NRP2, 2 VEGFR1 (FLT1)
PMID: 11986311

Step 23. Complex assembly
Equation: VEGFR1 homodimer [plasma membrane] + VEGFB homodimer → VEGFR1 homodimer/VEGFB homodimer {active} [plasma membrane]
Where:
  VEGFB homodimer = complex of 2 VEGFB
  VEGFR1 homodimer/VEGFB homodimer {active} = complex of 2 VEGFR1 (FLT1) {O4'-phospho-L-tyrosine at 1053, O4'-phospho-L-tyrosine at 1169, O4'-phospho-L-tyrosine at 1213, O4'-phospho-L-tyrosine at 1242, O4'-phospho-L-tyrosine at 1327, O4'-phospho-L-tyrosine at 1333}, 2 VEGFB
PMID: 9751730
Next: step 24

Step 24.
Equation: RasGAP (RASA1) → RasGAP (RASA1) {active, O4'-phospho-L-tyrosine at 615}
Location: cytoplasm
Catalysed by: VEGFR1 homodimer/VEGFB homodimer {active} [plasma membrane]
PMID: 7824266

Step 25. Complex assembly
Equation: VEGFR1 homodimer [plasma membrane] + Nrp1 → VEGFR1 homodimer/NRP1 [plasma membrane]
Where:
  VEGFR1 homodimer/NRP1 = complex of Nrp1, 2 VEGFR1 (FLT1)
PMID: 11278319, 10842181
Next: step 26

Step 26. Complex assembly
Equation: VEGFA121 + VEGFR1 homodimer/NRP1 [plasma membrane] → VEGFR1 homodimer/NRP1/VEGFR 121 [plasma membrane]
Where:
  VEGFR1 homodimer/NRP1/VEGFR 121 = complex of VEGFR121 (VEGFA), Nrp1, 2 VEGFR1 (FLT1)
PMID: 11986311

Step 27.
Equation: PKC beta2 (PRKCB) → PKC beta2 (PRKCB) {active}
Catalysed by: Ca2+ [cytoplasm]
PMID: 12598525, 11704645
Next: endothelial cell proliferation

Step 28. Gene expression
Product: VEGFR1 (FLT1)
Activators (+): the process hypoxia | HIF1A [nucleus]
PMID: 9295307

Genes (27): AKT1, CAV1, CBL, CD2AP, FLT1, HIF1A, HSP90AA1, MAPK1, MAPK3, NCK1, NOS3, NRP1, NRP2, P62158, PDPK1, PGF, PIK3CA, PIK3R1, PLCG1, PRKACA, PRKCA, PRKCB, PTPN11, RASA1, SHC2, VEGFA, VEGFB